Type: synthetic organic, approved drug

Targets:
- 5-HT2A receptor [HTR2A] (agonist, full agonist, selective; pKi 6.8; human; PMID 18252809)
- 5-HT2A receptor [HTR2A] (agonist, full agonist, selective; pEC50 6.8; human; PMID 18252809)
- 5-HT2B receptor [HTR2B] (agonist, full agonist, selective; pKi 6.8; human; PMID 18252809)
- 5-HT2B receptor [HTR2B] (agonist, full agonist, selective; pEC50 6.0; human; PMID 18252809)
- 5-HT2C receptor [HTR2C] (agonist, selective; pIC50 8.2; human)
- 5-HT2C receptor [HTR2C] (agonist, full agonist, selective; pKi 7.8; human; PMID 18252809)
- 5-HT2C receptor [HTR2C] (agonist, full agonist, selective; pEC50 8.1; human; PMID 18252809)

Ligand: lorcaserin